A KEGG ortholog group

## Reactions catalysed
  2-Phosphoglycolate + H2O <=> Glycolate + Orthophosphate (R01334)

## Pathways
  Glyoxylate and dicarboxylate metabolism (map00630)
  Metabolic pathways (map01100)
  Biosynthesis of secondary metabolites (map01110)

## Functional classification
  Enzymes > 3. Hydrolases > 3.1  Acting on ester bonds > 3.1.3  Phosphoric-monoester hydrolases > 3.1.3.18  this ortholog

This ortholog is phosphoglycolate phosphatase.
KEGG ortholog K01091
Symbol: gph
EC: 3.1.3.18

## Genes in model organisms
  Homo sapiens (human): PGP
  Escherichia coli K-12 MG1655: gph
  Pseudomonas aeruginosa PAO1: PA0065, PA0608, PA2974
  Synechocystis sp. PCC 6803: cbbZp, slr0458, slr1762

## Cross-references
  COG: COG0546
  GO: 0008967

## References
  Teresa Pellicer M et al. Role of 2-phosphoglycolate phosphatase of Escherichia coli in metabolism of the 2-phosphoglycolate formed in DNA repair. J Bacteriol 185:5815-21 (2003) doi:10.1128/JB.185.19.5815-5821.2003
